L-arginine biosynthesis in Desulfitobacterium hafniense (strain DSM 10664 / DCB-2)

Class: Amino-acid biosynthesis

Regulator: Arginine repressor, gene argR (Dhaf_3484), UniProt B8FQ41
  Location: Cytoplasm
  Function: Regulates arginine biosynthesis genes.

Sub-pathway: L-arginine from L-ornithine and carbamoyl phosphate
Step 2 of 3: Argininosuccinate synthase, gene argG (Dhaf_0795), UniProt B8FWX2, EC 6.3.4.5
  L-citrulline + L-aspartate + ATP = 2-(N(omega)-L-arginino)succinate + AMP + diphosphate + H(+) [RHEA:10932]
  Location: Cytoplasm
  Evidence for the pathway: by sequence model
Step 3 of 3: Argininosuccinate lyase, gene argH (Dhaf_0796), UniProt B8FWX3, EC 4.3.2.1
  2-(N(omega)-L-arginino)succinate = fumarate + L-arginine [RHEA:24020]
  Location: Cytoplasm
  Evidence for the pathway: by sequence model

Sub-pathway: N(2)-acetyl-L-ornithine from L-glutamate
Step 2 of 4: Acetylglutamate kinase, gene argB (Dhaf_0771), UniProt B8FWU9, EC 2.7.2.8
  N-acetyl-L-glutamate + ATP = N-acetyl-L-glutamyl 5-phosphate + ADP [RHEA:14629]
  Location: Cytoplasm
  Function: Catalyzes the ATP-dependent phosphorylation of N-acetyl-L-glutamate.
  Evidence for the pathway: by sequence model
